Pathway: tricarboxylic acid cycle
Organism: Ralstonia nicotianae (strain ATCC BAA-1114 / GMI1000) (Ralstonia solanacearum)

Class: Carbohydrate metabolism

Sub-pathway: (S)-malate from fumarate
Step 1 of 1: Fumarate hydratase class II, gene fumC (RSp1279), UniProt Q8XQE8, EC 4.2.1.2
  (S)-malate = fumarate + H2O [RHEA:12460]
  Location: Cytoplasm
  Function: Involved in the TCA cycle. Catalyzes the stereospecific interconversion of fumarate to L-malate.
  Evidence for the pathway: by sequence model

Sub-pathway: oxaloacetate from (S)-malate (quinone route)
Step 1 of 1: Probable malate:quinone oxidoreductase, gene mqo (RSp0814), UniProt Q8XRL7, EC 1.1.5.4
  (S)-malate + a quinone = a quinol + oxaloacetate [RHEA:46012]
  Cofactors: FAD
  Evidence for the pathway: by sequence model

Sub-pathway: succinate from succinyl-CoA (ligase route)
Step 1 of 1: Succinate--CoA ligase [ADP-forming] subunit beta, gene sucC (RSc0554), UniProt Q8Y1Y3, EC 6.2.1.5
  succinyl-CoA + ADP + phosphate => succinate + ATP + CoA [RHEA:17661]
  succinyl-CoA + GDP + phosphate => GTP + succinate + CoA [RHEA:22120]
  Cofactors: Mg(2+)
  Evidence for the pathway: by sequence model
